EC 1.14.14.1: unspecific monooxygenase (BRENDA) (part 1 of 7)
Synonyms: 3AH15, 6 beta-hydroxylase, 6-beta-testosterone hydroxylase, 7-alkoxycoumarin O-dealkylase, 7-ethoxycoumarin-O-deethylase, 7-ethoxyresorufin-O-deethylase, AA omega-hydroxylase, Aldehyde oxygenase, Arachidonic acid epoxygenase, aromatase, aryl hydrocarbon hydroxylase, aryl-4-monooxygenase, AurH, BPH, Brain aromatase, class IV cytochrome P450 monooxygenase, clavine oxidase, CLOA, Clone PF26, Clone PF3/46, Coumarin 7-hydroxylase, Cyp, CYP monooxygenase, CYP102, CYP102 monooxygenase, CYP102A1, CYP102A2, CYP102A3, CYP102A7, CYP102B1, CYP106, CYP107, CYP109, CYP116B3, CYP134, CYP152, CYP154H1, CYP19, CYP197, CYP1A, CYP1A1, CYP1A2, CYP1A3, CYP1B1, CYP24A1, CYP27A1, CYP28A5, CYP2A3, CYP2A6, CYP2B, CYP2B4, CYP2B6, CYP2C11, CYP2C19, CYP2C8, CYP2C9, CYP2D6, CYP2E1, CYP305A1, CYP3A, CYP3A1, CYP3A4, CYP3A5, CYP3A7, CYP4, CYP4502F4, CYP4A, CYP4A4, CYP4A6, CYP4A7, CYP4AA1, CYP4E2, CYP4F, CYP4F2, CYP4F3A, CYP4F3B, CYP5035A2, CYP5035A3, CYP5035A5, CYP5035C1, CYP5036A1, CYP5036A3, CYP5037B2, CYP505D1, CYP505D2, CYP505D3, CYP505D4, CYP512B5, CYP512H1, CYP5136A2, CYP5136A3, CYP5136A5, CYP5139A1, CYP5141A1, CYP5141D1, CYP5142A3, CYP5142C1, CYP5144A3, CYP5144A7, CYP5144A9, CYP5144C7, CYP5144D4, CYP5145A3, CYP5147A1, CYP5150B1, CYP53A15, CYP53C2, CYP53D2, CYP5A1, CYP63A2, CYP6B1, CYP6B1v1, CYP6B1V1/CYP6B1V2/ CYP6B1V3, CYP6B3V1/CYP6B3V2, CYP6B4V1/CYP6B4V2, CYP6B5V1, CYP714D1, CYP82E2, CYP82E3, CYP82E4v1, CYP82E4v2, CYP8A1, CYP9F2, CYPIA1, CYPIA2, CYPIA4, CYPIA5, CYPIB1, CYPIIA1, CYPIIA10, CYPIIA11, CYPIIA12, CYPIIA13, CYPIIA2, CYPIIA3, CYPIIA4, CYPIIA5, CYPIIA6, CYPIIA7, CYPIIA8, CYPIIA9, CYPIIB1, CYPIIB10, CYPIIB11, CYPIIB12, CYPIIB19, CYPIIB2, CYPIIB20, CYPIIB3, CYPIIB4, CYPIIB5, CYPIIB6, CYPIIB9, CYPIIC1, CYPIIC10, CYPIIC11, CYPIIC12, CYPIIC13, CYPIIC14, CYPIIC15, CYPIIC16, CYPIIC17, CYPIIC18, CYPIIC19, CYPIIC2, CYPIIC20, CYPIIC21, CYPIIC22, CYPIIC23, CYPIIC24, CYPIIC25, CYPIIC26, CYPIIC27, CYPIIC28, CYPIIC29, CYPIIC3, CYPIIC30, CYPIIC31, CYPIIC37, CYPIIC38, CYPIIC39, CYPIIC4, CYPIIC40, CYPIIC41, CYPIIC42, CYPIIC5, CYPIIC6, CYPIIC7, CYPIIC8, CYPIIC9, CYPIID1, CYPIID10, CYPIID11, CYPIID14, CYPIID15, CYPIID16, CYPIID17, CYPIID18, CYPIID19, CYPIID2, CYPIID3, CYPIID4, CYPIID5, CYPIID6, CYPIID9, CYPIIE1, CYPIIF1, CYPIIF3, CYPIIF4, CYPIIG1, CYPIIH1, CYPIIH2, CYPIIIA1, CYPIIIA10, CYPIIIA11, CYPIIIA12, CYPIIIA13, CYPIIIA14, CYPIIIA15, CYPIIIA16, CYPIIIA17, CYPIIIA18, CYPIIIA19, CYPIIIA2, CYPIIIA21, CYPIIIA24, CYPIIIA25, CYPIIIA27, CYPIIIA28, CYPIIIA29, CYPIIIA3, CYPIIIA30, CYPIIIA31, CYPIIIA5, CYPIIIA6, CYPIIIA7, CYPIIIA8, CYPIIIA9, CYPIIJ1, CYPIIJ2, CYPIIJ3, CYPIIJ5, CYPIIJ6, CYPIIK1, CYPIIK3, CYPIIK4, CYPIIL1, CYPIIM1, CYPIVA4, CYPIVA8, CYPIVB1, CYPIVC1, CYPIVF1, CYPIVF11, CYPIVF12, CYPIVF4, CYPIVF5, CYPIVF6, CYPIVF8, CYPVIA1, CYPVIB1, CYPVIB2, CYPVIB4, CYPVIB5, CYPVIB6, CYPVIB7, CYPXIX, CYPXIXA1, CYPXIXA2, CYPXIXA3, Cyt P450, cytochrome P-450 4 enzyme, cytochrome P-450 BM3, cytochrome P-450 monooxygenase, cytochrome P450 2B4, cytochrome P450 3A, cytochrome P450 3A4, cytochrome P450 aromatase, cytochrome P450 BM3, cytochrome P450 monooxygenase, cytochrome P450 monooxygenase 116B3, cytochrome P450 monooxygenase 2A6, cytochrome P450 monooxygenase 2C8, cytochrome P450 monooxygenase 2C9, cytochrome P450 monooxygenase 3A4, cytochrome P450 monooxygenase pc-2, cytochrome P450 monooxygenase pc-4, cytochrome P450 monooxygenase pc-5, cytochrome P450 monooxygenase pc-6, cytochrome P450 monooxygenase PC-foxy1, cytochrome P450 oxidoreductase, cytochrome P450 reductase, Cytochrome P450-D2, cytochrome P450-dependent monooxygenase, cytochrome P450-dependent monooxygenase 1A2, cytochrome P450-monooxygenase, cytochrome-P450 hydroxylase, DAH1, DAH2, Debrisoquine 4-hydroxylase, DMA N-oxidase, EC 1.14.1.1, EC 1.14.14.2, EC 1.14.99.8, EC 1.99.1.1, ECOD, Ema, EROD, Estrogen synthetase, EUI, fatty acid hydroxylase, flavocytochrome P450BM-3, flavoprotein monooxygenase, flavoprotein-linked monooxygenase, FMO3, GA 16a,17-epoxidase, GA-deactivating enzyme, Hepatic cytochrome P-450MC1, hepatic mixed-function oxidase, HLp, IIA3, Isozyme 3A, Laurate omega-1 hydroxylase, Lauric acid omega-6-hydroxylase, liver cytochrome P450-dependent monooxygenase, LMC1, Mephenytoin 4-hydroxylase, MFO, microsomal monooxygenase, microsomal P-450, mixed function oxygenase, monooxygenase 3, monooxygenase P450 BM-3, More, multifunctional cytochrome P450 monooxygenase, N-demethylase, nicotine oxidase, O-demethylase, OLF2, Olfactive, Os05g0482400 protein, Ovarian aromatase, oxidase IV, oxygenase, flavoprotein-linked mono-, P(3)450, P-448, P-450 PHPAH1, P-450(M-1), P-450-MK2, P-450AROM, P-450IB, P-450IIIAM1, P-450MC, P-450MP, P-450UT, P1-88, P24, P450, P450 17-alpha, P450 19A1, P450 1A1, P450 1A2, P450 1B1, P450 2A6, P450 2B6, P450 2C19, P450 2C9, P450 2D-29/2D-35, P450 2D6, P450 2E1, P450 2J2, P450 3A4, P450 4A11, P450 4F2, P450 BM3, P450 CM3A-10, P450 DUT2, P450 FA, P450 FI, P450 form 3B, P450 form HP1, P450 HSM1, P450 HSM2, P450 HSM3, P450 HSM4, P450 IIB1, P450 IIC2, P450 LM4, P450 LM6, P450 LMC2, P450 MD, P450 monooxygenase, P450 MP-12/MP-20, P450 P49, P450 PB1, P450 PB4, P450 PBC1, P450 PBC2, P450 PBC3, P450 PBC4, P450 PCHP3, P450 PCHP7, P450 TCDDAA, P450 TCDDAHH, P450 type B2, P450 types B0 and B1, P450(I), P450-11A, P450-15-alpha, P450-15-COH, P450-16-alpha, P450-254C, P450-3C, P450-6B/29C, P450-A3, P450-AFB, P450-ALC, P450-CMF1A, P450-CMF1B, P450-CMF2, P450-CMF3, P450-DB1, P450-DB2, P450-DB3, P450-DB4, P450-DB5, P450-HFLA, P450-HP, P450-IIA10, P450-IIA11, P450-IIA3.1, P450-IIA3.2, P450-IIA4, P450-KP1, P450-LM2, P450-MC1, P450-MC4, P450-MK1, P450-MKJ1, P450-MKMP13, P450-MKNF2, P450-NMB, P450-OLF1, P450-OLF3, P450-P1, P450-P2/P450-P3, P450-P3, P450-PB1 and P450-PB2, P450-PCN1, P450-PCN2, P450-PCN3, P450-PM4, P450-PP1, P450-PROS2, P4501A1, P450arom, P450cam, P450CB, P450CMEF, P450E, P450EF, P450F, P450H, P450I, P450IIC5, P450MT2, P450RAP, P450RLM6, P450s 3A, P450SMO, P52, PB15, PHP2, PHP3, PikC, PikC hydroxylase, Progesterone 21-hydroxylase, Prostaglandin omega-hydroxylase, PTF1, PTF2, S-mephenytoin 4-hydroxylase, sertraline N-demethylase, SMO, Steroid hormones 7-alpha-hydroxylase, StyA/StyB, styrene monooxygenase, Testosterone 15-alpha-hydroxylase, Testosterone 16-alpha hydroxylase, Testosterone 6-beta-hydroxylase, Testosterone 7-alpha-hydroxylase, xenobiotic monooxygenase
KEGG pathways: Aminobenzoate degradation; Arachidonic acid metabolism; Benzoate degradation; Biosynthesis of secondary metabolites; Caffeine metabolism; Drug metabolism - cytochrome P450; Fatty acid degradation; Linoleic acid metabolism; Metabolism of xenobiotics by cytochrome P450; Microbial metabolism in diverse environments; Monoterpenoid biosynthesis; Retinol metabolism; Steroid hormone biosynthesis; Tryptophan metabolism
MetaCyc pathways: 1,5-anhydrofructose degradation; Amaryllidacea alkaloids biosynthesis; acetone degradation I (to methylglyoxal); acetone degradation III (to propane-1,2-diol); bupropion degradation; caffeine degradation III (bacteria, via demethylation); melatonin degradation I; nicotine degradation IV; nicotine degradation V; vanillin biosynthesis I

Protein in Homo sapiens: expression in Oryza sativa [Hirose 2005]; studied in [Johnson 2005, Cashman 2005, Gorinova 2005, Kranendonk 2008, Pachecka 2008, Liu 2010a, Wright 2009, Beedanagari 2009, Flueck 2010, Platt 2010, Kobayashi 2000, Kolrep 2016, Hasegawa 2017, Lavado 2014]; several isozymes, e.g. CYP4F and CYP4A [Ito 2006]; CYP1A2 (P05177) [Pekthong 2009]; CYP1A2 (P05177), CYP2C8 (P10632), CYP2D6 (P10635), CYP2B6 (P20813), CYP3A5 (P20815), CYP3A7 (P24462) [Tam 2009]; CYP3A5 (P20815) [Diczfalusy 2008]; CYP1A2 (P05177), CYP2C8 (P10632), CYP2D6 (P10635), CYP2A6 (P11509), CYP2B6 (P20813) [Leoni 2008]; CYP4A11 [Nayeem 2010]; CYP2D6 (P10635) [Wriessnegger 2016]; CYP1A1 (P04798) (isoform CYP1A1) [Connick 2021, Mukherjee 2021]; CYP2C8 (P10632), CYP2C9 (P11712) (CYP2C8 (P10632): isoform CYP2C8; CYP2C9 (P11712): isoform CYP2C9) [Nair 2021]; CYP3A5 (P20815), CYP3A43 (Q9HB55) (CYP3A5 (P20815): isoform CYP3A5; CYP3A43 (Q9HB55): isoform CYP3A4) [Tang 2021]
Reaction and mechanism in Homo sapiens: RH + [reduced NADPH-hemoprotein reductase] + O2 = ROH + [oxidized NADPH-hemoprotein reductase] + H2O (active site structures and function-structure relationships of CYPS) [Johnson 2005]; RH + [reduced NADPH-hemoprotein reductase] + O2 = ROH + [oxidized NADPH-hemoprotein reductase] + H2O (catalytic reaction mechanism, structure-function relationship, CYP can oxidize non-nucleophilic substrates, CYP possesses genetic variability that may contribute to inter-individual variability observed for drug metabolism, the first step of CYP is the addition of substrate to the enzyme followed by electron transfer from the flavoprotein NADPH-CYP reductase to the substrate-bound CYP, then electrons flow to the FMN prosthetic group and then sequentially to the CYP to ultimately afford a reactive iron-oxo species, although other peroxy forms of the hemoprotein are proposed also to be oxidants involved in CYP-dependent metabolism) [Cashman 2005]
Natural substrates and products in Homo sapiens: 4-(methylnitrosamino)-1-(3pyridyl)-1-butanone + [reduced NADPH-hemoprotein reductase] + O2 -> ? (nicotine oxidase activity of CYP2A6, activates the tobacco-derived carcinogens to mutagenic products) [Johnson 2005]; a xenobiotic-metabolizing cytochrome P450 monooxygenase that contributes extensively to drug and toxin metabolism, CYP3A4 is the predominant enzyme in the clearance of about 50% of therapeutic drugs [Johnson 2005]; N'-nitrosonornicotine + [reduced NADPH-hemoprotein reductase] + O2 -> ? (nicotine oxidase activity of CYP2A6, activates the tobacco-derived carcinogens to mutagenic products) [Johnson 2005]; in humans, CYP3A4 appears to be the dominant CYP and contributes to over 60% of the metabolism of drugs, the Ah receptor is important in CYP1A1 regulation, a number of mechanisms occur to regulate CYP including enhancement of mRNA stability, modulation of heme degradation, enzyme phosphorylation, and protein-protein interactions [Cashman 2005]; 7-ethoxycoumarin + [reduced NADPH-hemoprotein reductase] + O2 -> 7-hydroxycoumarin + [oxidized NADPH-hemoprotein reductase] + H2O + ? (wild-type enzyme and recombinant enzyme P4502B6 fused to yeast reductase and expressed in transgenic tobacco plants) [Gorinova 2005]; chlorotoluron + [reduced NADPH-hemoprotein reductase] + O2 -> ? (recombinant wild-type enzyme and enzyme mutant fused to yeast reductase expressed in transgenic potato plants) [Gorinova 2005]; arachidonic acid + O2 + NADPH -> 20-hydroxyeicosatetraenoic acid + H2O + NADP+ (product: i.e. 20-HETE, a potent constrictor of renal microvessels and inhibits Na+ reabsorption in the proximal tubule and thick ascending limb) [Ito 2006]; the cytochrome P-450 4, CYP4, family catalyze the omega-hydroxylation of fatty acids, metabolic regulation, overview [Ito 2006]; CYP4A enzymes predominantly function as AA omega-hydroxylases, hydroxy metabolites are roduced by the individual CYP isoforms in a regio- and stereoselective manner. CYP isoforms that do not produce 20-hydroxyeicosatetraenoic acid but function predominantly as AA (omega-1)-hydroxylases include CYP1A1, but also act regioselective [Nayeem 2010]; quinine + [reduced NADPH-hemoprotein reductase] + O2 -> 3-hydroxyquinine + [oxidized NADPH-hemoprotein reductase] + H2O (in the microsomal membranes, CYP3A4 interacts with the NADPH-P450 reductase to receive electrons used in metabolism of drugs and xenobiotics. The heme unit in CYP3A4 is the catalytic center and electrons are transferred through reduced FMN to heme through electrostatic interactions) [Flueck 2010]
Natural substrates and products in Homo sapiens: sertraline + [reduced NADPH-hemoprotein reductase] + O2 -> demethylsertraline + formaldehyde + [oxidized NADPH-hemoprotein reductase] + H2O (i.e. (1S,4S)-N-methyl-4-(3,4-dichlorophenyl)-1,2,3,4-tetrahydro-1-naphthylamine, a one-step oxidative N-demethylation) [Kobayashi 2000]
Substrates and products in Homo sapiens: amiprofos-methyl + [reduced NADPH-hemoprotein reductase] + O2 -> ? + [oxidized NADPH-hemoprotein reductase] + H2O [Hirose 2005]; chlorotoluron + [reduced NADPH-hemoprotein reductase] + O2 -> ? + [oxidized NADPH-hemoprotein reductase] + H2O [Hirose 2005]; mefenacet + [reduced NADPH-hemoprotein reductase] + O2 -> ? + [oxidized NADPH-hemoprotein reductase] + H2O [Hirose 2005]; no substrate: chloropropham, quizalofopethyl, isoxaben [Hirose 2005]; norflurazon + [reduced NADPH-hemoprotein reductase] + O2 -> ? + [oxidized NADPH-hemoprotein reductase] + H2O [Hirose 2005]; pendimethalin + [reduced NADPH-hemoprotein reductase] + O2 -> ? + [oxidized NADPH-hemoprotein reductase] + H2O [Hirose 2005]; pyributicarb + [reduced NADPH-hemoprotein reductase] + O2 -> ? + [oxidized NADPH-hemoprotein reductase] + H2O [Hirose 2005]; trifluralin + reduced flavoprotein + O2 -> ? + oxidized flavoprotein + H2O [Hirose 2005]; 4-(methylnitrosamino)-1-(3pyridyl)-1-butanone + [reduced NADPH-hemoprotein reductase] + O2 -> ? (nicotine oxidase activity of CYP2A6) [Johnson 2005]; substrates bind in a cavity above the heme surface, function-structure relationship, the outer surfaces of the active site cavity are formed by portions of beta-sheets 1 and 4, helices FÂG, and the loop between helices B and C, overview [Johnson 2005]; N'-nitrosonornicotine + [reduced NADPH-hemoprotein reductase] + O2 -> ? (nicotine oxidase activity of CYP2A6) [Johnson 2005]; (S)-nicotine + [reduced NADPH-hemoprotein reductase] + O2 -> ? (substrate of CYP3A4, the reaction involves electron transfer via FMN) [Cashman 2005]; dimethylaniline + [reduced NADPH-hemoprotein reductase] + O2 -> ? (substrate of CYP3A4) [Cashman 2005]; CYP mainly catalyzes C-H abstraction but also oxidizes nitrogen- and sulfur-containing compounds and generally converts lipophilic compounds into more hydrophilic metabolites [Cashman 2005]; arachidonic acid + O2 + NADPH -> 20-hydroxyeicosatetraenoic acid + H2O + NADP+ (product: i.e.20-HETE) [Ito 2006]; 7-ethoxyresorufin + [reduced NADPH-hemoprotein reductase] + O2 -> ? [Kranendonk 2008, Pekthong 2009]; 7-methoxyresorufin + [reduced NADPH-hemoprotein reductase] + O2 -> ? [Kranendonk 2008]; p-nitrophenol + [reduced NADPH-hemoprotein reductase] + O2 -> ? (CYP2E1) [Pekthong 2009]; testosterone + [reduced NADPH-hemoprotein reductase] + O2 -> 6beta-hydroxytestosterone + [oxidized NADPH-hemoprotein reductase] + H2O (CYP3A4) [Pekthong 2009]; tolbutamide + [reduced NADPH-hemoprotein reductase] + O2 -> ? (CYP2C9) [Pekthong 2009]
Substrates and products in Homo sapiens: chlorzoxazone + [reduced NADPH-hemoprotein reductase] + O2 -> ? [Liu 2010a]; reacts with activity-based proteins of varying chemical composition, quite distinct from their natural substrates [Wright 2009]; 3-cyano-7-ethoxycoumarin + [reduced NADPH-hemoprotein reductase] + O2 -> ? [Tam 2009]; 3-cyano-7-ethoxycoumarin + [reduced NADPH-hemoprotein reductase] + O2 -> ? (CYP2C19) [Tam 2009]; 3-[2-(N,N-diethyl-N-methylammonium)ethyl]-7-methoxy-4-methylcoumarin + [reduced NADPH-hemoprotein reductase] + O2 -> ? [Tam 2009]; 7-methoxy-4-(trifluoromethyl)-coumarin + [reduced NADPH-hemoprotein reductase] + O2 -> ? [Tam 2009]; 7-methoxy-4-(trifluoromethyl)-coumarin + [reduced NADPH-hemoprotein reductase] + O2 -> ? (CYP2C9, CYP2E1) [Tam 2009]; dibenzylfluorescein + [reduced NADPH-hemoprotein reductase] + O2 -> ? [Tam 2009]; dibenzylfluorescein + [reduced NADPH-hemoprotein reductase] + O2 -> ? (CYP3A4, CYP19) [Tam 2009]; testosterone + [reduced NADPH-hemoprotein reductase] + O2 -> ? (CYP3A4) [Tam 2009]; quinine + [reduced NADPH-hemoprotein reductase] + O2 -> 3-hydroxyquinine + [oxidized NADPH-hemoprotein reductase] + H2O [Diczfalusy 2008, Flueck 2010]; fenthion + NADPH + H+ + O2 <=> fenthion-oxon + sulfur + NADP+ + H2O [Leoni 2008]; fenthion + NADPH + H+ + O2 <=> fenthion-sulfoxide + NADP+ + H2O [Leoni 2008]; fenthion + [reduced NADPH-hemoprotein reductase] + O2 -> ? (fenthion-sulfoxide and fenthion-oxon, are formed by some CYPs although at very different levels, depending on the relative CYP hepatic content. Fenthion-oxon formation is favored and at low fenthion concentrations CYP2B6 and CYP1A2 are mainly involved in its formation. At higher levels, a more widespread CYP involvement is evident, as in the case of fenthion-sulfoxide) [Leoni 2008]; fenthion-sulfoxide + [reduced NADPH-hemoprotein reductase] + O2 -> fenthion-sulfone + [oxidized NADPH-hemoprotein reductase] + H2O (CYP1A1, CYP2C9 and CYP3A4 form only traces or negligible levels of fenthion-sulfone) [Leoni 2008]; fenthion-sulfoxide + [reduced NADPH-hemoprotein reductase] + O2 -> fenthion-sulfone + [oxidized NADPH-hemoprotein reductase] + H2O (CYP1A2 forms only traces or negligible levels of fenthion-sulfone) [Leoni 2008]; fenthion-sulfoxide + [reduced NADPH-hemoprotein reductase] + O2 -> fenthion-sulfone + [oxidized NADPH-hemoprotein reductase] + H2O (CYP2B6 forms only traces or negligible levels of fenthion-sulfone) [Leoni 2008]; CYP2C19 can not form fenthion-oxon-sulfoxide from fenthion-oxon [Leoni 2008]
Substrates and products in Homo sapiens: adrenic acid + [reduced NADPH-hemoprotein reductase] + O2 -> ? (i.e. all-cis-7,10,13,16-docosatetraenoic acid) [Nayeem 2010]; arachidonic acid + [reduced NADPH-hemoprotein reductase] + O2 -> ? [Nayeem 2010]; docosahexaenoic acid + [reduced NADPH-hemoprotein reductase] + O2 -> 22-hydroxydocosahexaenoic acid + [oxidized NADPH-hemoprotein reductase] + H2O [Nayeem 2010]; eicosapentaenoic acid + NADPH + H+ + O2 -> 20-hydroxyeicosapentaenoic acid + NADP+ + H2O [Nayeem 2010]; linoleic acid + [reduced NADPH-hemoprotein reductase] + O2 -> (9Z,12Z)-18-hydroxyoctadeca-9,12-dienoic acid + [oxidized NADPH-hemoprotein reductase] + H2O [Nayeem 2010]; the enzyme shows (omega-1)-hydroxylase activity against arachidonic acid, linoleic acid, and especially against eicosapentaenoic acid and docosahexaenoic acid, substrate specificities of isozymes, overview [Nayeem 2010]; 2-amino-1-methyl-6-phenylimidazo[4,5-b]pyridine + [reduced NADPH-hemoprotein reductase] + O2 -> ? (CYP1A2 catalyzes the first step of activation of the xenobiotic compound and its genotoxic effect, the second step is catalyzed by the sulfotransferase 1A1-1) [Platt 2010]; 2-amino-3-methylimidazo[4,5-f]quinoline + [reduced NADPH-hemoprotein reductase] + O2 -> ? (CYP1A2 catalyzes the first step of activation of the xenobiotic compound and its genotoxic effect, the second step is catalyzed by the N(O)-acetyltransferase.) [Platt 2010]; CYP1A2 catalyzes the O-demethylation of 7-methoxyresorufin [Platt 2010]; aminopyrine + [reduced NADPH-hemoprotein reductase] + O2 -> ? + formaldehyde + [oxidized NADPH-hemoprotein reductase] + H2O [Kobayashi 2000]; erythromycin + [reduced NADPH-hemoprotein reductase] + O2 -> ? + formaldehyde + [oxidized NADPH-hemoprotein reductase] + H2O [Kobayashi 2000]; fluoxetine + [reduced NADPH-hemoprotein reductase] + O2 -> ? + formaldehyde + [oxidized NADPH-hemoprotein reductase] + H2O [Kobayashi 2000]; S-mephenytoin + [reduced NADPH-hemoprotein reductase] + O2 -> ? [Kobayashi 2000]; okadaic acid + NADPH + O2 -> ? [Kolrep 2016]; (1R)-cis-permethrin + O2 + [reduced NADPH-hemoprotein reductase] -> 3-phenoxybenzyl alcohol + 3-(4'-hydroxyphenoxy)-benzyl alcohol + [oxidized NADPH-hemoprotein reductase] [Lavado 2014]; (1R)-trans-permethrin + O2 + [reduced NADPH-hemoprotein reductase] -> 3-phenoxybenzyl alcohol + 3-(4'-hydroxyphenoxy)-benzyl alcohol + [oxidized NADPH-hemoprotein reductase] [Lavado 2014]; (1S)-cis-permethrin + O2 + [reduced NADPH-hemoprotein reductase] -> 3-phenoxybenzyl alcohol + 3-(4'-hydroxyphenoxy)-benzyl alcohol + [oxidized NADPH-hemoprotein reductase] [Lavado 2014]
Substrates and products in Homo sapiens: (1S)-trans-permethrin + O2 + [reduced NADPH-hemoprotein reductase] -> 3-phenoxybenzyl alcohol + 3-(4'-hydroxyphenoxy)-benzyl alcohol + [oxidized NADPH-hemoprotein reductase] [Lavado 2014]; (1R)-trans-permethrin is the best substrate among the permethrin enantiomers [Lavado 2014]; 7-ethoxyresorufin + [reduced NADPH-hemoprotein reductase] + O2 -> resorufin + ethanol + [oxidized NADPH-hemoprotein reductase] + H2O [Connick 2021]; losartan + [reduced NADPH-hemoprotein reductase] + O2 -> ? + [oxidized NADPH-hemoprotein reductase] + H2O [Nair 2021]; paclitaxel + [reduced NADPH-hemoprotein reductase] + O2 -> 6alpha-hydroxypaclitaxel + [oxidized NADPH-hemoprotein reductase] + H2O [Nair 2021]; midazolam + [reduced NADPH-hemoprotein reductase] + O2 -> 1'-hydroxymidazolam + [oxidized NADPH-hemoprotein reductase] + H2O [Tang 2021]; rivaroxaban + [reduced NADPH-hemoprotein reductase] + O2 -> ? + [oxidized NADPH-hemoprotein reductase] + H2O [Tang 2021]; testosterone + [reduced NADPH-hemoprotein reductase] + O2 -> 6beta-hydroxytestosterone + [oxidized NADPH-hemoprotein reductase] + H2O [Tang 2021]
Cofactors in Homo sapiens: flavoprotein [Johnson 2005]; FMN [Cashman 2005, Pachecka 2008]; NADPH (dependent on) [Cashman 2005]; FAD [Gorinova 2005, Pachecka 2008]; NADPH [Gorinova 2005, Pachecka 2008, Pekthong 2009, Wright 2009, Tam 2009, Diczfalusy 2008, Leoni 2008, Nayeem 2010]; FAD (FAD totally recovers activities in the BTC1A2_PORV492E membranes, for both 7-ethoxyresorufin and 7-methoxyresorufin, but only partially recovers these activities in the BTC1A2_PORY459H membranes) [Kranendonk 2008]; cytochrome P450 [Pachecka 2008]; FMN (the heme unit in CYP3A4 is the catalytic center and electrons are transferred through reduced FMN to heme through electrostatic interactions) [Flueck 2010]; heme (the heme unit in CYP3A4 is the catalytic center and electrons are transferred through reduced FMN to heme through electrostatic interactions) [Flueck 2010]; NADPH (required, supplied by the NADPH-P450 reductase) [Flueck 2010]; NADH [Platt 2010]; cytochrome P450 (a heme-thiolate protein (P-450)) [Wriessnegger 2016]
Metals and ions in Homo sapiens: Fe2+ (heme iron) [Johnson 2005, Gorinova 2005]; Fe2+ (an electron transferred to CYP(Fe3+), interacting with the proper substrate, reduces Fe3+ in the heme system to Fe2+, allowing a consequent interaction of the CYP(Fe2+)-substrate complex with O2. The second transferred electron allows for transformation of the O2-CYP(Fe2+)-substrate complex into a form with an anion potentialized reactive oxygen species -O2-CYP(Fe2+)-substrate, permitting destabilization of the bond between the atoms of the oxygen molecule to form a bond of one of the oxygen atoms with the substrate. The second oxygen atom is reduced to H2O by reductive equivalent transport systems (cytochrome P450 reductase, cytochrome b5 reductase/cytochrome b5, adrenodoxin reductase/adrenodoxin)) [Pachecka 2008]; Fe2+ (heme protein) [Flueck 2010]
Activators (+) in Homo sapiens: a drug-induced enzyme [Cashman 2005]; anastrozole (increases labeling of P450 1A2 by probe 3 up to 175% of control values) [Wright 2009]; NADPH-P450 reductase (supports the CYP3A4 activity through providing NADPH, mutations in NADPH-P450 reductase, identified in patients with disordered steroidogenesis/Antley-Bixler syndrome, reduce CYP3A4 activity. NADPH-P450 reductase mutants Y181D, A457H, Y459H, V492E and R616X loose more than 99% of CYP3A4 activity, while NADPH-P450 reductase mutations A287P, C569Y and V608F loose 60-85% activity) [Flueck 2010]; the enzyme shows significantly enhanced activity upon over-expression and cultivation optimization of the DNA repair and recombination protein RAD52. RAD52 overexpression in Pichia pastoris CYP2D6-hCPR leads to twofold enhanced 1'-hydroxy bufuralol formation after cultivation and induction at pH 6, while shifting cultivation and induction to pH 8 is similarly effective. The beneficial effects are largely additive yielding in about 3fold more bufuralol hydroxylation in Pichia pastoris CYP2D6-hCPR-RAD52 than in the initial strain and condition [Wriessnegger 2016]
Inhibitors (-) in Homo sapiens: cimetidine (specific inhibition) [Cashman 2005]; Emulgen (a detergent that inactivates the enzyme at high concentrations) [Cashman 2005]; CYP1A2, and likely other drug-metabolizing CYPs, are impaired by Antley-Bixler syndrome-related cytochrome P450 reductase mutations as observed in the steroidogenic CYPs [Kranendonk 2008]; 1-aminobenzotriazole (moderately prohibits spontaneous mutations of V79-hCYP2E1-hSULT1A1 cells. In combination with SULT1A1 inhibitor pentachlorophenol completely prohibits spontaneous mutations of V79-hCYP2E1-hSULT1A1 cells) [Liu 2010a]; 17alpha-ethynylestradiol (reactive intermediates of 17alpha-ethynylestradiol inactivate P450s in a NADPH-dependent mechanism-based manner by a combination of heme alkylation and apoprotein modification) [Wright 2009]; 8-methoxypsoralen [Wright 2009]; anastrozole (profiling inhibition of probe 1 labeling of P450 19A1, inhibits labeling of P450 2C9 by probe 5) [Wright 2009]; formestane (profiling inhibition of probe 1 labeling of P450 19A1, decreases probe 5 labeling of P450 2C19 and 1 labeling of P450 3A4) [Wright 2009]; bifonazole (CYP19) [Tam 2009]; diethyldithiocarbamate (CYP2E1) [Tam 2009]; furafylline [Tam 2009]; ketoconazole (CYP3A4) [Tam 2009]; inhibition by Cree anti-diabetic plant ethanolic extracts; inhibition by Cree anti-diabetic plant ethanolic extracts. Extracts from Rhododendron groenlandicum, Sorbus decora, and Kalmia angustifolia are identified as having strong inhibition towards many CYP isoforms. Most inhibitory extracts towards CYP2B6-mediated metabolism are Juniperus communis followed by Rhododendron groenlandicum and Rhododendron tomentosum; inhibition by Cree anti-diabetic plant ethanolic extracts. Extracts from Rhododendron groenlandicum, Sorbus decora, and Kalmia angustifolia are identified as having strong inhibition towards many CYP isoforms. Most inhibitory extracts towards CYP2C9-mediated metabolism are Lycopodium clavatum followed by Sorbus decora and Juniperus communis. Most inhibitory extracts towards CYP2C19-mediated metabolism are Lycopodium clavatum followed by Juniperus communis and Larix laricina. Most inhibitory extracts towards CYP2E1-mediated metabolism are Kalmia angustifolia followed by Gaultheria hispidula and Rhododendron groenlandicum. Most inhibitory extracts towards CYP19-mediated metabolism ware Sorbus decora followed by Kalmia angustifolia and Abies balsamea. Most inhibitory extracts towards CYP3A4-mediated dibenzylfluorescein metabolism are Pinus banksiana followed by Picea mariana and Salix planifolia. Most inhibitory extracts towards CYP3A4-mediated testosterone metabolism are Larix laricina followed by Juniperus communis and Rhododendron groenlandicum. Gaultheria hispidula, Juniperus communis, Larix laricina, Picea mariana, Rhododendron tomentosum, Salix planifolia and Sarracenia purpurea, have diverging inhibition towards the two substrates dibenzylfluorescein and testosterone; inhibition by Cree anti-diabetic plant ethanolic extracts. Most inhibitory extracts towards CYP1A2-mediated metabolism are Rhododendron groenlandicum followed by Pinus banksiana and Picea mariana; inhibition by Cree anti-diabetic plant ethanolic extracts. Most inhibitory extracts towards CYP2C8-mediated metabolism are Sorbus decora followed by Lycopodium clavatum and Rhododendron tomentosum; inhibition by Cree anti-diabetic plant ethanolic extracts. Most inhibitory extracts towards CYP2D6-mediated metabolism are Rhododendron groenlandicum followed by Sarracenia purpurea and Kalmia angustifolia; inhibition by Cree anti-diabetic plant ethanolic extracts. Most inhibitory extracts towards CYPMost inhibitory extracts towards CYP3A5-mediated metabolism are Sorbus decora followed by Rhododendron groenlandicum and Kalmia angustifolia [Tam 2009]
Inhibitors (-) in Homo sapiens: quinidine [Tam 2009]; sulfaphenazole (CYP2C9) [Tam 2009]; tranylcypromine (CYP2C19) [Tam 2009]; furafylline (CYP1A2, at 0.005 mM fenthion, causes a 30% decrease in fenthion-sulfoxide formation. At 0.1 mM fenthion, CYP1A2 inhibition is not evident. Influences fenthion-oxon formation with a 25% inhibition at 0.005 mM or 0.1 mM fenthion concentrations) [Leoni 2008]; methanol (partially affects (10-20%) activity of the active recombinant enzyme; partially affects (10-20%) activity of the active recombinant enzyme; partially affects (10-20%) activity of the active recombinant enzyme; partially affects (10-20%) activity of the active recombinant enzyme; partially affects (10-20%) activity of the active recombinant enzyme; partially affects (10-20%) activity of the active recombinant enzymes) [Leoni 2008]; antiCYP2B6 antibodies inhibition at 0.005 mM fenthion is not statistically significant, whereas at 0.1 mM fenthion it significantly inhibits the reaction (1520%). Fenthion-oxon formation is mainly influenced by antiCYP2B6 antibodies, with 59% and 40% inhibition at 0.005 mM and 0.1 mM fenthion, respectively; at 0.005 mM fenthion, antiCYP1A2 antibodies cause the highest inhibition of fenthion-sulfoxide formation (25%); at 0.005 mM fenthion, antiCYP2C9 antibodies cause the highest inhibition of fenthion-sulfoxide formation (20%). At 0.1 mM fenthion, presence of antiCYP2C9 antibodies cause a 28% decrease of formed sulfoxide. Anti2C19 antibodies inhibitions at 0.005 mM fenthion is not statistically significant, whereas at 0.1 mM fenthion it significantly inhibits the reaction (1520%). The presence of troleandomycin and antiCYP3A4 antibodies do not affect fenthion-sulfoxide formation in any of the experimental conditions used [Leoni 2008]; sulfaphenazole (CYP2C9, at 0.005 mM fenthion, causes a 30% decrease in fenthion-sulfoxide formation. At 0.01 mM fenthion, causes a 48% decrease of formed sulfoxide. Fenthion-oxon formation is reduced by 30% at 0.1 mM fenthion) [Leoni 2008]; ticlopidine (CYP2B6 and CYP2C19, 40% loss of sulfoxide formation. Decrease in fenthion-oxon formation by 71% and 64% at 0.005 mM or 0.1 mM fenthion concentrations, respectively, which is mainly attributable to CYP2B6) [Leoni 2008]; only sour cherry, blueberry, and black currant juices suppress the first step of xenobiotic enzymatic activation by CYP1A2, whereas most plant-derived beverages, from diverse plants, inhibit the second step catalyzed by other enzymes, relative inhibition rates, detailed overview [Platt 2010]

References:
[Hirose 2005] Hirose, S.; Kawahigashi, H.; Ozawa, K.; Shiota, N.; Inui, H.; Ohkawa, H.; Ohkawa, Y. Transgenic rice containing human CYP2B6 detoxifies various classes of herbicides (2005), J. Agric. Food Chem., 53, 3461-3467.
[Johnson 2005] Johnson, E.F.; Stout, C.D. Structural diversity of human xenobiotic-metabolizing cytochrome P450 monooxygenases (2005), Biochem. Biophys. Res. Commun., 338, 331-336.
[Cashman 2005] Cashman, J.R. Some distinctions between flavin-containing and cytochrome P450 monooxygenases (2005), Biochem. Biophys. Res. Commun., 338, 599-604.
[Gorinova 2005] Gorinova, N.; Nedkovska, M.; Atanassov, A. Cytochrome P450 monooxygenase as a tool for metabolizing of herbicides in plants (2005), Biotechnol. Biotechnol. Equip., 19, 105-115.
[Ito 2006] Ito, O.; Nakamura, Y.; Tan, L.; Ishizuka, T.; Sasaki, Y.; Minami, N.; Kanazawa, M.; Ito, S.; Sasano, H.; Kohzuki, M. Expression of cytochrome P-450 4 enzymes in the kidney and liver: regulation by PPAR and species-difference between rat and human (2006), Mol. Cell. Biochem., 284, 141-148.
[Kranendonk 2008] Kranendonk, M.; Marohnic, C.C.; Panda, S.P.; Duarte, M.P.; Oliveira, J.S.; Masters, B.S.; Rueff, J. Impairment of human CYP1A2-mediated xenobiotic metabolism by Antley-Bixler syndrome variants of cytochrome P450 oxidoreductase (2008), Arch. Biochem. Biophys., 475, 93-99.
[Pachecka 2008] Pachecka, J.; Tomaszewski, P.; Kubiak-Tomaszewska, G. Cytochrome P450 polymorphism--molecular, metabolic and pharmacogenetic aspects. I. Mechanisms of activity of cytochrome P450 monooxygenases (2008), Acta Pol. Pharm., 65, 303-306.
[Pekthong 2009] Pekthong, D.; Blanchard, N.; Abadie, C.; Bonet, A.; Heyd, B.; Mantion, G.; Berthelot, A.; Richert, L.; Martin, H. Effects of Andrographis paniculata extract and Andrographolide on hepatic cytochrome P450 mRNA expression and monooxygenase activities after in vivo administration to rats and in vitro in rat and human hepatocyte cultures (2009), Chem. Biol. Interact., 179, 247-255.
[Liu 2010a] Liu, Y.; Glatt, H. Human cytochrome P450 2E1 and sulfotransferase 1A1 coexpressed in Chinese hamster V79 cells enhance spontaneous mutagenesis (2010), Environ. Mol. Mutagen., 51, 23-30.
[Wright 2009] Wright, A.T.; Song, J.D.; Cravatt, B.F. A suite of activity-based probes for human cytochrome P450 enzymes (2009), J. Am. Chem. Soc., 131, 10692-10700.
[Tam 2009] Tam, T.W.; Liu, R.; Arnason, J.T.; Krantis, A.; Staines, W.A.; Haddad, P.S.; Foster, B.C. Actions of ethnobotanically selected Cree anti-diabetic plants on human cytochrome P450 isoforms and flavin-containing monooxygenase 3 (2009), J. Ethnopharmacol., 126, 119-126.
[Diczfalusy 2008] Diczfalusy, U.; Miura, J.; Roh, H.K.; Mirghani, R.A.; Sayi, J.; Larsson, H.; Bodin, K.G.; Allqvist, A.; Jande, M.; Kim, J.W.; Aklillu, E.; Gustafsson, L.L.; Bertilsson, L. 4Beta-hydroxycholesterol is a new endogenous CYP3A marker: relationship to CYP3A5 genotype, quinine 3-hydroxylation and sex in Koreans, Swedes and Tanzanians (2008), Pharmacogenet. Genomics, 18, 201-208.
[Leoni 2008] Leoni, C.; Buratti, F.M.; Testai, E. The participation of human hepatic P450 isoforms, flavin-containing monooxygenases and aldehyde oxidase in the biotransformation of the insecticide fenthion (2008), Toxicol. Appl. Pharmacol., 233, 343-352.
[Beedanagari 2009] Beedanagari, S.R.; Bebenek, I.; Bui, P.; Hankinson, O. Resveratrol inhibits dioxin-induced expression of human CYP1A1 and CYP1B1 by inhibiting recruitment of the aryl hydrocarbon receptor complex and RNA polymerase II to the regulatory regions of the corresponding genes (2009), Toxicol. Sci., 110, 61-67.
[Nayeem 2010] Nayeem, M.A.; Zeldin, D.C.; Boegehold, M.A.; Morisseau, C.; Marowsky, A.; Ponnoth, D.S.; Roush, K.P.; Falck, J.R. Modulation by salt intake of the vascular response mediated through adenosine A(2A) receptor: role of CYP epoxygenase and soluble epoxide hydrolase (2010), Am. J. Physiol. Regul. Integr. Comp. Physiol., 299, R325-R333.
[Flueck 2010] Flueck, C.E.; Mullis, P.E.; Pandey, A.V. Reduction in hepatic drug metabolizing CYP3A4 activities caused by P450 oxidoreductase mutations identified in patients with disordered steroid metabolism (2010), Biochem. Biophys. Res. Commun., 401, 149-153.
[Platt 2010] Platt, K.L.; Edenharder, R.; Aderhold, S.; Muckel, E.; Glatt, H. Fruits and vegetables protect against the genotoxicity of heterocyclic aromatic amines activated by human xenobiotic-metabolizing enzymes expressed in immortal mammalian cells (2010), Mutat. Res., 703, 90-98.
[Kobayashi 2000] Kobayashi, K.; Yamamoto, T.; Taguchi, M.; Chiba, K. High-performance liquid chromatography determination of N- and O-demethylase activities of chemicals in human liver microsomes: application of postcolumn fluorescence derivatization using Nash reagent (2000), Anal. Biochem., 284, 342-347.
[Kolrep 2016] Kolrep, F.; Hessel, S.; These, A.; Ehlers, A.; Rein, K.; Lampen, A. Differences in metabolism of the marine biotoxin okadaic acid by human and rat cytochrome P450 monooxygenases (2016), Arch. Toxicol., 90, 2025-2036 .
[Wriessnegger 2016] Wriessnegger, T.; Moser, S.; Emmerstorfer-Augustin, A.; Leitner, E.; Mueller, M.; Kaluzna, I.; Schuermann, M.; Mink, D.; Pichler, H. Enhancing cytochrome P450-mediated conversions in P. pastoris through RAD52 over-expression and optimizing the cultivation conditions (2016), Fungal Genet. Biol., 89, 114-125 .
[Hasegawa 2017] Hasegawa, E.; Inafuku, S.; Mulki, L.; Okunuki, Y.; Yanai, R.; Smith, K.; Kim, C.; Klokman, G.; Bielenberg, D.; Puli, N.; Falck, J.; Husain, D.; Miller, J.; Edin, M.; Zeldin, D.; Lee, K.; Hammock, B.; Schunck, W.; Connor, K. Cytochrome P450 monooxygenase lipid metabolites are significant second messengers in the resolution of choroidal neovascularization (2017), Proc. Natl. Acad. Sci. USA, 114, E7545-E7553 .
[Lavado 2014] Lavado, R.; Li, J.; Rimoldi, J.; Schlenk, D. Evaluation of the stereoselective biotransformation of permethrin in human liver microsomes Contributions of cytochrome P450 monooxygenases to the formation of estrogenic metabolites (2014), Toxicol. Lett., 226, 192-197 .
[Connick 2021] Connick, J.P.; Reed, J.R.; Cawley, C.F.; Backes, W.L. Heteromeric complex formation between human cytochrome P450 CYP1A1 and heme oxygenase-1 (2021), Biochem. J., 478, 377-388 .
[Nair 2021] Nair, P.C.; Gillani, T.B.; Rawling, T.; Murray, M. Differential inhibition of human CYP2C8 and molecular docking interactions elicited by sorafenib and its major N-oxide metabolite (2021), Chem. Biol. Interact., 338, 109401 .
[Tang 2021] Tang, L.W.T.; Teng, J.W.; Koh, S.K.; Zhou, L.; Go, M.L.; Chan, E.C.Y. Mechanism-based inactivation of cytochrome P450 3A4 and 3A5 by the fibroblast growth factor receptor inhibitor erdafitinib (2021), Chem. Res. Toxicol., 34, 1800-1813 .
[Mukherjee 2021] Mukherjee, G.; Nandekar, P.P.; Wade, R.C. An electron transfer competent structural ensemble of membrane-bound cytochrome P450 1A1 and cytochrome P450 oxidoreductase (2021), Commun. Biol., 4, 55 .